MNXR114385: L-allo-isoleucine:[peptidyl-carrier protein] ligase (AMP-forming)

Reaction: diphosphate + L-allo-Isoleucyl-[peptidyl-carrier protein] + AMP = Peptidyl-carrier protein + ATP + L-alloisoleucine
Not balanced or not checked.
EC numbers: 6.2.1.46 (L-allo-isoleucine--holo-[CmaA peptidyl-carrier protein] ligase)

The same reaction in each source database:
- KEGG R11084 (L-allo-isoleucine:[peptidyl-carrier protein] ligase (AMP-forming)): ATP + L-allo-Isoleucine + Peptidyl-carrier protein <=> AMP + Diphosphate + L-allo-Isoleucyl-[peptidyl-carrier protein]
